Possible Homo sapiens genes, matched automatically to the figure's text: BDNF, DROSHA, DGCR, 107966124, MOV10, AGO2, XRN2

Caption: Overview of neuronal signaling events that influence miRNA biogenesis, activity, and degradation. Each step within the miRNA biogenesis pathway may be stimulated (green arrow) or inhibited (red bar) by intra- and extracellular signaling events. Pri-miRNA levels increase when BDNF or other signals activate transcription factors that stimulate the transcription of miRNA-encoding genes. Pri-miRNA cleavage by the Microprocessor is influenced by the activity of proteins, such as PP1 which inhibits Microprocessor activity. Pre-miRNA cleavage by Dicer is increased in response to glutamate, BDNF signaling, or NMDA receptor activation. BDNF can also inhibit Dicer’s ability to cleave some pre-miRNAs by inducing Lin28 binding to the pre-miRNA terminal loop or by promoting TRBP redistribution and dissociation from Dicer. Neuronal activity and NMDA receptor activation inhibit RISC activity by promoting the degradation of the RISC component Mov10. miRNA interactions with target mRNAs are also influenced by RNA binding proteins such as FMRP or HuD, which are regulated by gp1 mGluR and mTORC1 signaling, respectively. P38-induced phosphorylation of Ago2 stimulates mRNA translation by causing the RISC to release its bound miRNA. miRNAs may also be destabilized by increases in neuronal activity, by glutamatergic signaling, or by pilocarpine-induced inhibition of the miRNA stabilizing protein Gld2. Pilocarpine may also stimulate miRNA degradation by increasing expression of the exonuclease Xrn2.
Paper: microRNAs Sculpt Neuronal Communication in a Tight Balance That Is Lost in Neurological Disease. Kristen T. Thomas, et al. Front Mol Neurosci. 2018;11:455. PMC6299112, FIGURE 3
Pathway figure: Neuronal signaling events that influence miRNA biogenesis, activity, and degradation
